Reaction: UDP (MNXM1102128) + Peonidin-3-glucoside (MNXM1366648) = 3,5,7-trihydroxy-2-(4-hydroxy-3-methoxyphenyl)chromenium (MNXM1363592) + UDP-alpha-D-glucose (MNXM1364019)
Mass and charge balanced.
Compounds:
- UDP (MNXM1102128; chebi:58223), C9H11N2O12P2, charge -3, SMILES O=C1C=CN([C@@H]2O[C@H](COP(=O)([O-])OP(=O)([O-])[O-])[C@@H](O)[C@H]2O)C(=O)N1
- Peonidin-3-glucoside (MNXM1366648; seedM:cpd08923), C22H22O11, charge 0, SMILES COC1=CC(C2=C(O[C@@H]3O[C@H](CO)[C@@H](O)[C@H](O)[C@H]3O)C=C3C(=O)C=C(O)C=C3O2)=CC=C1O
- 3,5,7-trihydroxy-2-(4-hydroxy-3-methoxyphenyl)chromenium (MNXM1363592; seedM:cpd31400), C16H11O6, charge -1, SMILES COC1=CC(C2OC3=CC(=O)C=C([O-])C3=CC2=O)=CC=C1O
- UDP-alpha-D-glucose (MNXM1364019; chebi:58885), C15H22N2O17P2, charge -2, SMILES O=C1C=CN([C@@H]2O[C@H](COP(=O)([O-])OP(=O)([O-])O[C@H]3O[C@H](CO)[C@@H](O)[C@H](O)[C@H]3O)[C@@H](O)[C@H]2O)C(=O)N1

The same reaction in each source database:
- ModelSEED: UDP-glucose + 3,5,7-trihydroxy-2-(4-hydroxy-3-methoxyphenyl)chromenium = UDP + Peonidin-3-glucoside

Names: anthocyanidin 3-O-glucosyltransferase
EC numbers: 2.4.1.115 (anthocyanidin 3-O-glucosyltransferase)
Source identifiers: ModelSEED rxn44099
MetaNetX MNXR197652
